Pathway figure: Molecular mechanism of S1P signaling via its receptors
Paper: Crosstalk between Fas and S1P1 signaling via NF-kB in osteoclasts controls bone destruction in the TMJ due to rheumatoid arthritis. Islamy Rahma Hutami, et al. Jpn Dent Sci Rev. 2019 Nov;55(1):12-19. PMC6354287, F3
Candidate Homo sapiens genes, from OCR of the figure and alias matching: GNA12, GNAI1, GNAI3, GNAO1, SPHK1, GNAT1, GNAI2, MBTPS1, RAC2, RHOG, RAC1, GNAT3, GNA13, RAC3, RHOD, GNAZ, GNAT2

Caption: The molecular mechanism of S1P signaling via its receptors. Extracellular molecules, including pro-inflammatory cytokines, growth factors, and S1P itself, can induce intracellular signaling that leads to the activation of kinases that phosphorylate Sphk1. S1P is subsequently generated following phosphorylation of Sphk, and S1P localizes to the cell membrane from the cytosol to convert sphingosine to S1P via phosphorylation events. S1P1 is linked to Gi and is a potent activator of the Rac signaling pathway, while S1P2 and S1P3 are linked to G12/13 and activate the Rho signaling pathway.
